One subsystem of OptFlux repository model iLC915, a genome-scale metabolic model of Komagataella phaffii GS115: 12 reactions and 13 genes.

reaction | equation | compartment | EC | gene rule | PMID
ATP:glycerone phosphotransferase | Glycerone_C3H6O3 + ATP_C10H16N5O13P3 → ADP_C10H15N5O10P2 + Glycerone phosphate_C3H7O6P | cytoplasm | - | PAS_chr3_0841 | -
Phospholipid:1,2-diacyl-sn-glycerol O-acyltransferase | 1,2-Diacyl-sn-glycerol_C5H6O5R2 + Phospholipids → Triacylglycerol_C6H5O6R3 + Lysophospholipid_C4H7O7PR2 | cytoplasm | - | (PAS_chr3_0218 or PAS_chr1-1_0009) or PAS_chr2-1_0878 | -
triacylglycerol acylhydrolase | Triacylglycerol_C6H5O6R3 + H2O_H2O → 0.3415 (9Z)-Octadecenoic acid_C18H34O2 + 1,2-Diacyl-sn-glycerol 3-phosphate + 0.293 (9Z,12Z)-Octadecadienoic acid_C18H32O2 + 0.0305 Octadecanoic acid_C18H36O2 + 0.1265 (9Z,12Z,15Z)-Octadecatrienoic acid_C18H30O2 + 0.167 Hexadecanoic acid_C16H32O2 | cytoplasm | - | PAS_chr2-1_0279 or PAS_chr2-1_0794 | -
triacylglycerol acylhydrolase | 1,2-Diacyl-sn-glycerol 3-phosphate + H2O_H2O → 0.3415 (9Z)-Octadecenoic acid_C18H34O2 + 0.293 (9Z,12Z)-Octadecadienoic acid_C18H32O2 + 0.0305 Octadecanoic acid_C18H36O2 + 0.1265 (9Z,12Z,15Z)-Octadecatrienoic acid_C18H30O2 + 0.167 Hexadecanoic acid_C16H32O2 + 1-Acyl-sn-glycerol 3-phosphate_C4H8O7PR | cytoplasm | - | PAS_chr2-1_0279 or PAS_chr2-1_0794 | -
triacylglycerol acylhydrolase | H2O_H2O + 1-Acyl-sn-glycerol 3-phosphate_C4H8O7PR → 0.3415 (9Z)-Octadecenoic acid_C18H34O2 + 0.293 (9Z,12Z)-Octadecadienoic acid_C18H32O2 + 0.0305 Octadecanoic acid_C18H36O2 + sn-Glycerol 3-phosphate_C3H9O6P + 0.1265 (9Z,12Z,15Z)-Octadecatrienoic acid_C18H30O2 + 0.167 Hexadecanoic acid_C16H32O2 | cytoplasm | - | PAS_chr2-1_0279 or PAS_chr2-1_0794 | -
sn-glycerol-3-phosphate phosphohydrolase | H2O_H2O + sn-Glycerol 3-phosphate_C3H9O6P → Orthophosphate_H3PO4 + Glycerol_C3H8O3 | cytoplasm | - | PAS_chr2-1_0016 | -
Glycerol:NAD+ oxidoreductase | NAD+_C21H28N7O14P2 + Glycerol_C3H8O3 ⇌ NADH_C21H29N7O14P2 + D-Glyceraldehyde_C3H6O3 + H+_H | cytoplasm | - | - | -
Glycerol:NADP+ oxidoreductase | NADPH_C21H30N7O17P3 + D-Glyceraldehyde_C3H6O3 + H+_H → NADP+_C21H29N7O17P3 + Glycerol_C3H8O3 | cytoplasm | - | - | -
ATP:glycerol 3-phosphotransferase | Glycerol_C3H8O3 + ATP_C10H16N5O13P3 → ADP_C10H15N5O10P2 + sn-Glycerol 3-phosphate_C3H9O6P | cytoplasm | - | PAS_chr4_0783 | -
acyl-CoA:sn-glycerol-3-phosphate 1-O-acyltransferase | 0.3415 (9Z)-Octadecenoyl-CoA_C39H68N7O17P3S + 0.293 (9Z,12Z)-Octadecadienoyl-CoA_C39H66N7O17P3S + sn-Glycerol 3-phosphate_C3H9O6P + 0.0305 Stearoyl-CoA_C39H70N7O17P3S + 0.1265 (9Z,12Z,15Z)-Octadecatrienoyl-CoA_C39H64N7O17P3S + 0.167 Palmitoyl-CoA_C37H66N7O17P3S → CoA_C21H36N7O16P3S + 1-Acyl-sn-glycerol 3-phosphate_C4H8O7PR | cytoplasm | - | PAS_chr1-3_0081 or PAS_chr3_0073 | -
acyl-CoA:1-acyl-sn-glycerol-3-phosphate 2-O-acyltransferase | 0.3415 (9Z)-Octadecenoyl-CoA_C39H68N7O17P3S + 0.293 (9Z,12Z)-Octadecadienoyl-CoA_C39H66N7O17P3S + 0.0305 Stearoyl-CoA_C39H70N7O17P3S + 0.1265 (9Z,12Z,15Z)-Octadecatrienoyl-CoA_C39H64N7O17P3S + 1-Acyl-sn-glycerol 3-phosphate_C4H8O7PR + 0.167 Palmitoyl-CoA_C37H66N7O17P3S → 1,2-Diacyl-sn-glycerol 3-phosphate_C5H7O8PR2 + CoA_C21H36N7O16P3S | cytoplasm | - | PAS_chr1-3_0156 or PAS_chr3_0271 | -
acyl-CoA:1,2-diacyl-sn-glycerol O-acyltransferase | 1,2-Diacyl-sn-glycerol 3-phosphate_C5H7O8PR2 + 0.3415 (9Z)-Octadecenoyl-CoA_C39H68N7O17P3S + 0.293 (9Z,12Z)-Octadecadienoyl-CoA_C39H66N7O17P3S + 0.0305 Stearoyl-CoA_C39H70N7O17P3S + 0.1265 (9Z,12Z,15Z)-Octadecatrienoyl-CoA_C39H64N7O17P3S + 0.167 Palmitoyl-CoA_C37H66N7O17P3S → Triacylglycerol_C6H5O6R3 + CoA_C21H36N7O16P3S | cytoplasm | - | PAS_chr2-1_0694 or PAS_chr3_0218 | -

Genes: PAS_chr2-1_0016, PAS_chr2-1_0694, PAS_chr3_0218, PAS_chr2-1_0279, PAS_chr2-1_0794, PAS_chr1-3_0156, PAS_chr3_0271, PAS_chr4_0783, PAS_chr3_0841, PAS_chr1-1_0009, PAS_chr2-1_0878, PAS_chr1-3_0081, PAS_chr3_0073

Subsystem: Glycerolipid metabolism